Pathway: S-adenosylmethioninamine biosynthesis
Organism: Yersinia pseudotuberculosis serotype O:3 (strain YPIII)

Class: Amine and polyamine biosynthesis

Sub-pathway: S-adenosylmethioninamine from S-adenosyl-L-methionine
Step 1 of 1: S-adenosylmethionine decarboxylase proenzyme, gene speD (YPK_3483), UniProt B1JK46, EC 4.1.1.50
  S-adenosyl-L-methionine + H(+) = S-adenosyl 3-(methylsulfanyl)propylamine + CO2 [RHEA:15981]
  Cofactors: pyruvate
  Evidence for the pathway: by sequence model
